# ETS oncogene family protein FEV
KEGG ortholog K09437
Symbol: FEV

Pathways:
* Transcriptional misregulation in cancer (map05202)

Diseases:
* Ewing sarcoma (H00035)

Functional classification:
* KEGG Orthology (KO) > Brite Hierarchies > Protein families: genetic information processing > Transcription factors
* Transcription factors > Eukaryotic type > Helix-turn-helix > Tryptophan clusters Ets-type

Genes in model organisms:
* Homo sapiens (human): FEV
* Mus musculus (house mouse): Fev
* Rattus norvegicus (rat): Fev
* Danio rerio (zebrafish): fev

References:
* Peter M et al. A new member of the ETS family fused to EWS in Ewing tumors. Oncogene 14:1159-64 (1997) PMID:9121764
